echinocandin B biosynthetic gene cluster (FunBGCs FBGC00078)

Organism: Emericella rugulosa NRRL 11440
Core enzymes: NRPS

Genes, in cluster order
- htyD (AFT91395.1; 886 aa, -): aconitase HtyD
- htyC (AFT91394.1; 366 aa, -): isopropyl malate dehydrogenase HtyC
- htyB (AFT91392.1; 379 aa, +): transaminase HtyB
- htyA (AFT91393.1; 584 aa, +): isopropyl malate synthase HtyA
- htyE (AFT91391.1; 329 aa, -): 2OG-Fe(II)-dependent dioxygenase HtyE
- htyF (AFT91399.1; 535 aa, -): cytochrome P450 monooxygenase HtyF
- ecdA (AFT91378.1; 7260 aa, +): nonribosomal peptide synthetase EcdA
- ecdG (AFT91379.1; 338 aa, +): 2OG-Fe(II)-dependent dioxygenase EcdG
- ecdH (AFT91389.1; 503 aa, +): cytochrome P450 monooxygenase EcdH
- ecdI (AFT91380.1; 559 aa, -): CoA ligase EcdI
- ecdJ (AFT91381.1; 668 aa, +): hypothetical protein EcdJ
- ecdK (AFT91382.1; 332 aa, -): 2OG-Fe(II)-dependent dioxygenase EcdK
- ecdL (AFT91383.1; 1479 aa, +): ABC transporter EcdL

References: PMID 22998630, PMID 27502607, doi:10.1186/s12864-016-2885-x